One subsystem of Published model iMO1056, a genome-scale metabolic model of Pseudomonas aeruginosa PAO1: 1 reaction and 1 gene.
The model file names no subsystems; reactions are grouped by the subsystem or pathway that their identifiers have in BiGG, VMH, KEGG or MetaCyc, so a group may be only a fragment of its pathway.

1. 3-carboxy-cis,cis-muconate cycloisomerase
   3-Carboxy-cis,cis-muconate + H+ ⇌ 2-Carboxy-2,5-dihydro-5-oxofuran-2-acetate  (cytosol)
   Genes: pcaB [PA0230]

Subsystem: Benzoate degradation